OptFlux repository model iIN800: Thiamine (vitamin B1) metabolism
Organism: Saccharomyces cerevisiae S288C
16 reactions and 5 genes.

1. ThiC protein
   5-amino-1-(5-phospho-D-ribosyl)imidazole_C8H14N3O7P → 4-amino-5-hydroxymethyl-2-methylpyrimidine_C6H9N3O  (cytosol)

2. Thiamine biosynthesis protein THI22
   4-amino-5-hydroxymethyl-2-methylpyrimidine_C6H9N3O + ATP_C10H16N5O13P3 → ADP_C10H15N5O10P2 + 4-amino-2-methyl-5-phosphomethylpyrimidine_C6H10N3O4P  (cytosol)
   Genes: THI22 [YPR121W]

3. Phosphomethylpyrimidine kinase THI20, EC 2.7.4.7
   4-amino-2-methyl-5-phosphomethylpyrimidine_C6H10N3O4P + ATP_C10H16N5O13P3 → ADP_C10H15N5O10P2 + 4-amino-2-methyl-5-diphosphomethylpyrimidine_C6H11N3O7P2  (cytosol)
   Genes: THI20 [YOL055C]

4. Thiamin phosphate kinase, EC 2.7.4.16
   thiamin monophosphate_C12H17N4O4PS + ATP_C10H16N5O13P3 ⇌ thiamin diphosphate_C12H18N4O7P2S + ADP_C10H15N5O10P2  (cytosol)

5. Thiamine pyrophosphokinase, EC 2.7.6.2
   thiamin diphosphate_C12H18N4O7P2S + ATP_C10H16N5O13P3 → ADP_C10H15N5O10P2 + thiamin triphosphate_C12H19N4O10P3S  (cytosol)
   Genes: THI80 [YOR143C]

6. Thiamine-phosphate pyrophosphorylase, EC 2.5.1.3
   4-methyl-5-(2-phosphoethyl)-thiazole_C6H10NO4PS + 4-amino-2-methyl-5-diphosphomethylpyrimidine_C6H11N3O7P2 → thiamin monophosphate_C12H17N4O4PS + diphosphate_H4O7P2  (cytosol)
   Genes: THI6 [YPL214C]

7. (DL)-glycerol-3-phosphatase 2, EC 3.1.3.-
   thiamin monophosphate_C12H17N4O4PS → phosphate_H3O4P + thiamin_C12H17N4OS  (cytosol)

8. Thiamine pyrophosphokinase, EC 2.7.6.2
   thiamin_C12H17N4OS + ATP_C10H16N5O13P3 → AMP_C10H14N5O7P + thiamin diphosphate_C12H18N4O7P2S  (cytosol)
   Genes: THI80 [YOR143C]

9. Phosphomethylpyrimidine kinase THI21, EC 2.7.4.7
   4-amino-5-hydroxymethyl-2-methylpyrimidine_C6H9N3O + ATP_C10H16N5O13P3 → ADP_C10H15N5O10P2 + 4-amino-2-methyl-5-phosphomethylpyrimidine_C6H10N3O4P  (cytosol)
   Genes: THI21 [YPL258C]

10. Phosphomethylpyrimidine kinase THI20, EC 2.7.4.7
   4-amino-5-hydroxymethyl-2-methylpyrimidine_C6H9N3O + ATP_C10H16N5O13P3 → ADP_C10H15N5O10P2 + 4-amino-2-methyl-5-phosphomethylpyrimidine_C6H10N3O4P  (cytosol)
   Genes: THI20 [YOL055C]

11. Hypothetical enzyme
   D-glyceraldehyde 3-phosphate_C3H7O6P + pyruvate_C3H4O3 → phosphate_H3O4P + CO2_CO2 + 1-deoxy-D-xylulose_C5H10O4  (cytosol)

12. ThiF protein
   L-cysteine_C3H7NO2S + L-tyrosine_C9H11NO3 + 1-deoxy-D-xylulose_C5H10O4 → p-methylolphenol_C7H8O2 + CO2_CO2 + 5-(2-hydroxyethyl)-4-methylthiazole_C6H9NOS  (cytosol)

13. Hydroxyethylthiazole kinase, EC 2.7.1.50
   ATP_C10H16N5O13P3 + 5-(2-hydroxyethyl)-4-methylthiazole_C6H9NOS → 4-methyl-5-(2-phosphoethyl)-thiazole_C6H10NO4PS + ADP_C10H15N5O10P2  (cytosol)
   Genes: THI6 [YPL214C]

14. ThiE protein
   L-cysteine_C3H7NO2S + L-tyrosine_C9H11NO3 + 1-deoxy-D-xylulose_C5H10O4 → p-methylolphenol_C7H8O2 + CO2_CO2 + 5-(2-hydroxyethyl)-4-methylthiazole_C6H9NOS  (cytosol)

15. ThiG protein
   L-cysteine_C3H7NO2S + L-tyrosine_C9H11NO3 + 1-deoxy-D-xylulose_C5H10O4 → p-methylolphenol_C7H8O2 + CO2_CO2 + 5-(2-hydroxyethyl)-4-methylthiazole_C6H9NOS  (cytosol)

16. ThiH protein
   L-cysteine_C3H7NO2S + L-tyrosine_C9H11NO3 + 1-deoxy-D-xylulose_C5H10O4 → p-methylolphenol_C7H8O2 + CO2_CO2 + 5-(2-hydroxyethyl)-4-methylthiazole_C6H9NOS  (cytosol)

Genes: THI6, THI22, THI21, THI20, THI80